Organism: Homo sapiens

Regulation collected from pathway and interaction resources:
Signalling regulators without a cited paper, each acts on [this gene product]: CHEK1 [PhosphoSite, iPTMnet]
AR (Androgen receptor) regulates transcription of [this gene product] [HTRIdb; PMID 20610535]
Phosphorylation at Thr205 by CHEK1 [PhosphoSite]
Binding partners, no direction known: DDX39B [HINT, IntAct; PMID 21814512, 33961781, 35271311]; TSPAN7 [HPRD, SPIKE; PMID 16169070]

Intercellular roles and location: intracellular

Target: FYTTD1
Identifier: Q96QD9
Protein name: UAP56-interacting factor